Pathway figure: Not Frozen in the Ice: Large and Dynamic Rearrangements in the Mitochondrial Genomes of the Antarctic Fish
Paper: Not Frozen in the Ice: Large and Dynamic Rearrangements in the Mitochondrial Genomes of the Antarctic Fish. Chiara Papetti, et al. Genome Biol Evol. 2021 Mar;13(3):evab017. PMC7936035, F7
Text mining of the figure suggests these Homo sapiens genes: MT-CO1, MT-CO2, MT-CO3, MT-ATP6, MT-ATP8

Caption: Box plot of the Ka/Ks pairwise ratios calculated for each mitochondrial protein-coding gene and organized based on the corresponding OXPHOS complex. Middle line, median value; x, mean; box upper and lower edges, interquartile range, including 50% of the observations; circles, outliers. Whisker lines extend for 1.5 times the interquartile range. Genes nomenclature as in . Complex I, III, IV, and V: complexes of the oxidative phosphorylation metabolic pathway containing the proteins encoded by the mitochondrial genes.
